High-throughput cluster 184
Organism: Saccharomyces cerevisiae S288C
Source: YHTP2008, clusters from affinity purification and mass spectrometry

Subunits:
- BTT1
- EGD1
- EGD2

Related known complex: nascent polypeptide-associated complex